ethohexadiol
Apis mellifera, Comparative Toxicogenomics Database, MeSH C004917

Ethohexadiol results in increased activity of protein:
- HSTRPA (PMID 29445768)

Interactions in context:
- [ethohexadiol results in increased activity of HSTRPA protein] which results in increased uptake of Calcium (PMID 29445768)
